Pathway figure: 11-oxygenated steroid biogenesis pathway in congenital adrenal hyperplasia
Paper: 21-Deoxycortisone: A Novel Sensitive and Specific Newborn Screening Marker for Congenital Adrenal Hyperplasia. Mark de Hora, et al. Int J Neonatal Screen. 2026 Jun;12(2). PMC13214666, F1
Text mining of the figure suggests these Homo sapiens genes: CYP11B1, CYP17A1, AKR1C3

Caption: The 11-oxygenated steroid biogenesis pathway in congenital adrenal hyperplasia. Accumulating 17OHP overcomes the poor substrate affinity of 17-hydroxylase (CYP17A1) and is converted to androstenedione (A4), and then by aldo-keto reductase (AKR1C3) to testosterone (T). 17OHP, A4 and T are readily converted by adrenal specific 11β-hydroxylase (CYP11B1) to 21-deoxycortisol (21-DF), 11-hydroxyandrostenedione (11OHA4) and 11-hydroxytestosterone (11OHT). Further conversion by peripheral 11β-hydroxysteroid dehydrogenase type 2 occurs in the peripheral circulation to form 21-deoxycortisone (21-DE), 11-ketoandrostenedione (11KA4) and 11-ketotestosterone (11KT). 11KT is then converted at target tissues by 5α-reductase (SRDA1/2) to the potent androgen 11-ketodihydrotestosterone
